fenoxycarb
Rattus norvegicus, Comparative Toxicogenomics Database, MeSH C052034

Fenoxycarb results in decreased activity of protein:
- Ache (PMID 14644616)

Interactions in context:
- fenoxycarb results in decreased activity of [CHRNA3 protein binds to CHRNB2 protein] (PMID 14644616)
- fenoxycarb results in decreased activity of [CHRNA3 protein binds to CHRNB4 protein] (PMID 14644616)
- fenoxycarb results in decreased activity of [CHRNA4 protein binds to CHRNB2 protein] (PMID 14644616)
- fenoxycarb results in decreased activity of [CHRNA4 protein binds to CHRNB4 protein] (PMID 14644616)
